Pathway figure: Receptor–ligand interactions (gray arrows) of immune checkpoints from the immunoglobulin superfamily between T cells and tumor cells or TAM can mediate T cell responses
Paper: Immune checkpoints in immune response to glioma: two sides of the same coin. Oxana Musatova, et al. Front Immunol. 2025;16(NA). PMC12394979, F1
Possible Homo sapiens genes, matched automatically to the figure's text: APC, TAM, CD80, CD28, CD86, ICOSLG, ICOS, STAT3, TMIGD2, BTLA, LAG3, TIGIT, CD226, CD200, CD48, CD244, CD47, SIRPA

Caption: Receptor–ligand interactions (gray arrows) of immune checkpoints from the immunoglobulin superfamily between T cells and tumor cells or TAM can mediate T cell responses. These interactions can activate co-stimulatory signals (green arrows) or deliver inhibitory signals (red square arrows). The signaling pathways involved in activation or inhibition are indicated. Multiple effects on signaling pathways are shown by black arrows with green (activation) or red (inhibition) circles. HVEM and Gal-3, which interact with BTLA and LAG-3, respectively (gray dotted arrows), belong to other protein families and are not presented in this figure
